Organism: Bacillus pumilus SAFR-032
Source: RegPrecise 3
Regulator type: Transcription factor
Regulation mode: repressor
Size: 4 genes in 1 operons
Method: comparative genomics reconstruction; positions are relative to the first gene's start codon

Regulated operons:
- nrdI-nrdE-nrdF-ymaB. Sites: CATCTATATGTTGTGT at -86 (score 4.6); ATACTATATATAGTGA at -54 (score 5.6). Genes: nrdI (BPUM_1628): Ribonucleotide reduction protein NrdI; nrdE (BPUM_1629): Ribonucleotide reductase of class Ib (aerobic), alpha subunit (EC 1.17.4.1); nrdF (BPUM_1630): Ribonucleotide reductase of class Ib (aerobic), beta subunit (EC 1.17.4.1); ymaB (BPUM_1631): Putative enzyme involved in deoxyribonucleotide synthesis.

Regulon: NrdR regulon
Biological process: Deoxyribonucleotide biosynthesis
Effector: Deoxyribonucleotides
Regulator family: NrdR
Regulator locus tag: BPUM_2544
Regulog: NrdR - Bacillales
